TGFB/SMAD signaling pathway
TGF-β signaling alterations and susceptibility to colorectal cancer. Yanfei Xu, et al. Hum Mol Genet. ;16(SPEC):R14-R20. PMC2637552, F1

TGF-β/SMAD signaling pathway. TGF-β (TGFB1, TGFB2 or TGFB3) binds to the type II TGF-β receptor (TGFBR2: R2), which then binds to the type I TGF-β receptor (TGFBR1: R1) and forms a heterodimeric complex in which TGFBR1 kinase becomes activated. SMAD2 and SMAD3 are phosphorylated by activated TGFBR1. Once phosphorylated, they associate with SMAD4 and move to the nucleus where they act as transcription factors.

Automatic matches of the figure's words to Homo sapiens gene names (unchecked): SMAD3, SMAD4, SMAD2, SMAD1, SMAD9, SMAD6, SMAD7, SMAD5
